Curated chemical-gene interactions, Comparative Toxicogenomics Database
Organism: Homo sapiens

The compound results in decreased phosphorylation of protein:
- MAPK1, MAPK3 (PMID 20924558)

The compound results in increased phosphorylation of protein:
- MAPK1, MAPK3 (PMID 20924558)

Interactions in context:
- TXNRD1 gene mutant form inhibits the reaction [the compound results in increased abundance of Cysteine] (PMID 23360449)
- TXNRD1 gene mutant form results in decreased susceptibility to the compound (PMID 23360449)

Compound: diphenyldiselenide (MeSH C061132)
